MNXR136586: uridine phosphorylase

Reaction: alpha-D-ribose 1-phosphate + Uracil = 2'-deoxyuridine + phosphate
Not balanced or not checked.

The same reaction in each source database:
- ModelSEED rxn11285 (uridine phosphorylase; rll_442): Phosphate + Deoxyuridine = Uracil + Ribose 1-phosphate
